# CATSPER3
Organism: Homo sapiens
Identifier: Q86XQ3
Protein name: Cation channel sperm-associated protein 3

Regulation collected from pathway and interaction resources:
1. 5994 acts on CATSPER3 [Guide2Pharma; PMID 21412338, 21412339]
2. 5280360 acts on CATSPER3 [Guide2Pharma; PMID 21412339]
3. 5280723 acts on CATSPER3 [Guide2Pharma; PMID 21412339]
4. 5280939 acts on CATSPER3 [Guide2Pharma; PMID 21412339]

Intercellular roles and location: cell surface ligand, intracellular, ion channel, peripheral, receptor, transmembrane, transporter